OptFlux repository model iAbaylyiV4: Lysine biosynthesis
Organism: Acinetobacter baylyi ADP1
1 reaction and 1 gene.
The model file names no subsystems; reactions are grouped by the subsystem or pathway that their identifiers have in BiGG, VMH, KEGG or MetaCyc, so a group may be only a fragment of its pathway.

1. dihydrodipicolinate reductase
   nadph + 2,3-dihydrodipicolinate -> nadp + tetrahydrodipicolinate  (cytosol)
   Genes: dapB